Regulon: CzrA regulon
Organism: Bryantella formatexigens DSM 14469
Source: RegPrecise 3
Regulator type: Transcription factor
Regulation mode: repressor
Size: 3 genes in 1 operons
Method: comparative genomics reconstruction; positions are relative to the first gene's start codon
Biological process: Zinc resistance; Nickel resistance; Copper resistance; Cobalt resistance; Cadmium resistance
Effector: Zinc ion, (Zn2+); Silver ion, (Ag+); Nickel ion, (Ni2+); Copper ion, (Cu2+); Cobalt ion, (Co2+); Cadmium, ion (Cd2+)
Regulator family: ArsR
Regulator locus tag: BRYFOR_04021
Regulog: CzrA - Clostridia-3

Regulated operons:
- PF00403-cadA-czrA. Site: CATATGAATAAATGTTCATATG at -41 (score 7.6). Genes: PF00403 (BRYFOR_04019): Heavy-metal-associated domain; cadA (BRYFOR_04020): Lead, cadmium, zinc and mercury transporting ATPase (EC 3.6.3.3) (EC 3.6.3.5); Copper-translocating P-type ATPase (EC 3.6.3.4); czrA (BRYFOR_04021): Cadmium-dependent transcriptuin regulator, ArsR family.
